# GD1a analog
KEGG glycan G02213
Also called: (Gal)2 (GalNAc)1 (Glc)1 (Neu5Ac)2

Properties
  Mass: 1290.2
  Composition: (Gal)2 (GalNAc)1 (Glc)1 (Neu5Ac)2

Cross-references
  CCSD
  :
  1092
  8033
  8671
  8880
  9045
  9090
  10970
  10986
  12887
  14249
  14252
  15673
  16119
  18231
  18237
  18698
  19083
  21233
  21980
  25760
  36623
  36624
  36626
  44633
  GlyTouCan:
  G69277LC
  JCGGDB:
  JCGG-STR009285
